Kinetic measurements of one enzymatic reaction
Morganella morganii: histidine decarboxylase (EC 4.1.1.22), hdc (P05034). Source: Purification and properties of a pyridoxal 5'-phosphate-dependent histidine decarboxylase from Morganella morganii AM-15 (PMID 3997848).
  forward direction; rate law Michaelis-Menten; pH 6.5, 37 °C; rate const. 0.00275 s^-1, concentration(alpha-Methylhistidine) 0.02 M, Vmax 8e-08 mol s^-1 g^-1, Km(alpha-Methylhistidine) 0.0058 M

Reaction: alpha-Methylhistidine <-> CO2 + 2-(1H-Imidazol-4-yl)-1-methyl-ethylamine (SABIO-RK)
MetaNetX Reaction: MNXR131090